Citric Acid Cycle in an organism that the file does not name
Subsystem of Published model iPP668, a genome-scale metabolic model of an organism that the file does not name. It holds 17 reactions.
The model file names no subsystems; reactions are grouped by the subsystem or pathway that their identifiers have in BiGG, VMH, KEGG or MetaCyc, so a group may be only a fragment of its pathway.

reaction | equation | compartment | EC | gene rule | PMID
Aconitate hydratase | cit ⇌ icit | cytoplasm | 4.2.1.3 | - | -
ICDHy | icit + nadp → akg + co2 + nadph | cytoplasm | - | - | -
Citrate synthase | accoa + h2o + oaa → cit + coa + h | glyoxysome | 2.3.3.1, 2.3.3.16, 2.3.3.3 | - | -
Fumarase | fum + h2o ⇌ mal-L | cytoplasm | 4.2.1.2 | - | -
Malate dehydrogenase | mal-L + nad ⇌ h + nadh + oaa | cytoplasm | 1.1.1.299, 1.1.1.37 | - | -
Isocitrate dehydrogenase  NADP | icit + nadp → akg + co2 + nadph | glyoxysome | 1.1.1.42 | - | -
Succinate dehydrogenase | fad + succ ⇌ fadh2 + fum | mitochondria | 1.3.5.1 | - | -
Fumarase  mitochondrial | fum + h2o ⇌ mal-L | mitochondria | 4.2.1.2 | - | -
Malate dehydrogenase  mitochondrial | mal-L + nad ⇌ h + nadh + oaa | mitochondria | 1.1.1.299, 1.1.1.37 | - | -
Citrate synthase | accoa + h2o + oaa → cit + coa + h | mitochondria | 2.3.3.1, 2.3.3.16, 2.3.3.3 | - | -
Aconitate hydratase | cit ⇌ icit | mitochondria | 4.2.1.3 | - | -
Isocitrate dehydrogenase  NAD | icit + nad → akg + co2 + nadh | mitochondria | 1.1.1.286, 1.1.1.41 | - | -
Oxoglutarate dehydrogenase  lipoamide | akg + h + lpam ⇌ co2 + sdhlam | mitochondria | 1.2.4.2 | - | -
Oxoglutarate dehydrogenase  dihydrolipoamide S succinyltransferase | coa + sdhlam → dhlam + succoa | mitochondria | 2.3.1.61 | - | -
Succinate  CoA ligase  ADP forming | atp + coa + succ ⇌ adp + pi + succoa | mitochondria | 6.2.1.5 | - | -
Isocitrate dehydrogenase  NADP | icit + nadp → akg + co2 + nadph | mitochondria | 1.1.1.42 | - | -
Succinate dehydrogenase  ubiquinone 6   mitochondrial | q6 + succ ⇌ fum + q6h2 | mitochondria | 1.3.5.1 | - | -